Text mining of the figure suggests these Homo sapiens genes: APOE, TLR4, ICAM1, IL16

Caption: Schematic of GF1 mechanism of preventing ox-LDL-induced inflammatory injuries through activating A20-mediated NF-κB signal pathway.
Paper: Ginsenoside F1 Ameliorates Endothelial Cell Inflammatory Injury and Prevents Atherosclerosis in Mice through A20-Mediated Suppression of NF-kB Signaling. Meng Qin, et al. Front Pharmacol. 2017;8:953. PMC5744080, FIGURE 8
Pathway figure: GF1 mechanism of preventing ox-LDL-induced inflammatory injuries through activating A20-mediated NFKB signal pathway
